Arginine and proline metabolism in Saccharomyces cerevisiae S288C
Subsystem of Smallbone2013 - Yeast metabolic model with modular rate law, merged with Pritchard 2002 (BioModels BIOMD0000000473), a genome-scale metabolic model of Saccharomyces cerevisiae S288C. It holds 5 reactions.
The model assigns no subsystems; reactions are grouped by the KEGG pathway of their KEGG reaction, so a group may be only a fragment of its pathway.

1. acetylglutamate kinase
   ATP + N-acetyl-L-glutamate ⇌ ADP + N-acetyl-L-gamma-glutamyl phosphate  (cell)
   KEGG R02649

2. N-acetyl-g-glutamyl-phosphate reductase
   N-acetyl-L-gamma-glutamyl phosphate + NADPH ⇌ 2-acetamido-5-oxopentanoate + NADP(+) + phosphate  (cell)
   KEGG R03443

3. acteylornithine transaminase
   2-acetamido-5-oxopentanoate + L-glutamate ⇌ 2-oxoglutarate + N(2)-acetyl-L-ornithine  (cell)
   KEGG R02283

4. argininosuccinate synthase
   ATP + L-aspartate + L-citrulline ⇌ (N(omega)-L-arginino)succinic acid + AMP + diphosphate  (cell)
   KEGG R01954

5. argininosuccinate lyase
   (N(omega)-L-arginino)succinic acid ⇌ fumarate + L-arginine  (cell)
   KEGG R01086